sucrose biosynthesis I (from photosynthesis) (MetaCyc pathway; reactions matched in BKMS-react)

1. D-fructose 1,6-bisphosphate + H2O = D-fructose 6-phosphate + phosphate
   enzyme: fructose-bisphosphatase (EC 3.1.3.11) [Homo sapiens FBP1, FBP2; Mus musculus Fbp1, Fbp2; Saccharomyces cerevisiae S288C FBP1; Escherichia coli K-12 fbp, yggF, glpX; Arabidopsis thaliana CFBP1, CYFBP; Bacillus subtilis subsp. subtilis str. 168 fbp, glpX]; N-acylneuraminate-9-phosphatase (EC 3.1.3.29) [Homo sapiens NANP; Mus musculus Nanp]; sedoheptulose-bisphosphatase (EC 3.1.3.37) [Saccharomyces cerevisiae S288C SHB17; Arabidopsis thaliana At3g55800]; 3'(2'),5'-bisphosphate nucleotidase (EC 3.1.3.7) [Homo sapiens BPNT1, BPNT2; Mus musculus Bpnt1, Bpnt2; Saccharomyces cerevisiae S288C MET22; Escherichia coli K-12 cysQ; Arabidopsis thaliana SAL1, SAL2, SAL3, SAL4, AHL, At4g05090; Bacillus subtilis subsp. subtilis str. 168 nrnA]
   note: natural substrates
   ids: KEGG R00762,R04780; MetaCyc F16BDEPHOS-RXN; SABIO-RK 10378,1117; BRENDA BR19198
2. D-fructose 1,6-bisphosphate = glycerone phosphate + D-glyceraldehyde 3-phosphate
   enzyme: fructose-bisphosphate aldolase (EC 4.1.2.13) [Homo sapiens ALDOA, ALDOB, ALDOC; Mus musculus Aldoa, Aldob, Aldoc; Saccharomyces cerevisiae S288C FBA1; Escherichia coli K-12 fbaB, fbaA; Arabidopsis thaliana FBA4, FBA5, FBA6, FBA7, FBA8, FBA1, FBA2, FBA3; Bacillus subtilis subsp. subtilis str. 168 fbaA]; tagatose-bisphosphate aldolase (EC 4.1.2.40) [Escherichia coli K-12 gatY, kbaY]
   note: natural substrates
   ids: KEGG R01068,R01070; MetaCyc F16ALDOLASE-RXN; SABIO-RK 1338,3; BRENDA BR344,BS398846
3. alpha-D-glucose 6-phosphate = beta-D-fructofuranose 6-phosphate
   enzyme: glucose-6-phosphate isomerase (EC 5.3.1.9) [Homo sapiens GPI; Mus musculus Gpi; Saccharomyces cerevisiae S288C PGI1; Escherichia coli K-12 pgi; Arabidopsis thaliana PGI1, PGIC; Bacillus subtilis subsp. subtilis str. 168 pgi]
   note: reversible; natural substrates
   ids: KEGG R02740; MetaCyc PGLUCISOM-RXN; BRENDA BR240
4. UDP-alpha-D-glucose + D-fructose 6-phosphate = UDP + sucrose 6F-phosphate
   enzyme: sucrose synthase (EC 2.4.1.13) [Arabidopsis thaliana SUS1, SUS2, SUS3, SUS4, SUS5, SUS6]; sucrose-phosphate synthase (EC 2.4.1.14) [Arabidopsis thaliana SPS1, SPS2, SPS3, SPS4]
   note: natural substrates
   ids: KEGG R00766,R06073; MetaCyc SUCROSE-PHOSPHATE-SYNTHASE-RXN; SABIO-RK 8678; BRENDA BR47559,BS355460
5. ATP + 3-phospho-D-glycerate = ADP + 3-phospho-D-glyceroyl phosphate
   enzyme: phosphoglycerate kinase (GTP) (EC 2.7.2.10); phosphoglycerate kinase (EC 2.7.2.3) [Homo sapiens PGK1, PGK2; Mus musculus Pgk1, Pgk2; Saccharomyces cerevisiae S288C PGK1; Escherichia coli K-12 pgk; Arabidopsis thaliana PGK1, At1g56190, PGK3; Bacillus subtilis subsp. subtilis str. 168 pgk]
   note: natural substrates
   ids: KEGG R01512; MetaCyc PHOSGLYPHOS-RXN; SABIO-RK 6,7644; BRENDA BR47826,BS422744
6. D-glyceraldehyde 3-phosphate + phosphate + NAD+ = 3-phospho-D-glyceroyl phosphate + NADH + H+
   enzyme: glyceraldehyde-3-phosphate dehydrogenase (phosphorylating) (EC 1.2.1.12) [Homo sapiens GAPDHS, GAPDH; Mus musculus Gapdhs, Gapdh; Saccharomyces cerevisiae S288C TDH1, TDH2, TDH3; Escherichia coli K-12 gapA; Arabidopsis thaliana GAPC1, GAPC2, GAPCP1, GAPCP2; Bacillus subtilis subsp. subtilis str. 168 gapA]; glyceraldehyde-3-phosphate dehydrogenase (NADP+) (phosphorylating) (EC 1.2.1.13) [Arabidopsis thaliana GAPA1, GAPA2, GAPB]; glyceraldehyde-3-phosphate dehydrogenase (NAD(P)+) (phosphorylating) (EC 1.2.1.59) [Bacillus subtilis subsp. subtilis str. 168 gapB]; glyceraldehyde-3-phosphate dehydrogenase (NADP+) (EC 1.2.1.9) [Arabidopsis thaliana ALDH11A3]
   note: NADP+ (ec 1.2.1.59, see R01063); natural substrates
   ids: KEGG R01061; MetaCyc GAPDHSYNEC-RXN_WOP,GAPOXNPHOSPHN-RXN; SABIO-RK 5,7844; BRENDA BR1125_WOP,BS424785
7. sucrose 6F-phosphate + H2O = sucrose + phosphate
   enzyme: sucrose-phosphate phosphatase (EC 3.1.3.24) [Arabidopsis thaliana SPP1, SPP2, SPP3A, SPP3B]
   note: natural substrates
   ids: KEGG R00805,R06211; MetaCyc SUCROSE-PHOSPHATASE-RXN; SABIO-RK 1150; BRENDA BR12744
Gene names in square brackets are Swiss-Prot proteins with that EC number.